Curated chemical-gene interactions, Comparative Toxicogenomics Database
Organism: Chrysemys picta

Interactions in context:
- the compound binds to and results in increased activity of AR protein (PMID 33049310)
- the compound binds to and results in increased activity of ESR1 protein (PMID 33049310)
- the compound binds to and results in increased activity of THRA protein (PMID 33049310)

Compound: biochanin A (MeSH C004541)
